Fpr1, formyl peptide receptor 1 (Mus musculus)
==============================================

Lipid-related gene in the LIPID MAPS Proteome Database (LMP005729). Gene ID 14293. UniProt P33766.

Synonyms: FPR; LXA4R; fMLF-R
Map Location: 17 A3.2 17 10.63 cM
Function: High affinity receptor for N-formyl-methionyl peptides (FMLP), which are powerful neutrophils chemotactic factors. Stimulate chemotaxis in immune cells to site of infection or tissue damage upon recognition of several ligands, such as FMLP, or ligand involved in cell damage, disease or inflammation.
Ptm: Phosphorylated; which is necessary for desensitization. {ECO:0000250}.
Similarity: Belongs to the G-protein coupled receptor 1 family. {ECO:0000255 PROSITE-ProRule:PRU00521}.
Subcellular Location: Cell membrane; Multi-pass membrane protein.
Tissue Specificity: Expressed in neutrophils, dendritic cells, microglia, spleen, lung and liver. Low level of expression in the vomeronasal organ. {ECO:0000269 PubMed:19497865}.
KEGG pathways: Rap1 signaling pathway; Staphylococcus aureus infection
GO function: N-formyl peptide receptor activity (IDA)
GO process: G-protein coupled receptor signaling pathway (IDA); chemotaxis (TAS); phospholipase C-activating G-protein coupled receptor signaling pathway (IDA)
GO component: integral component of membrane (IEA); plasma membrane (IEA)
Domains: Formyl peptide receptor 1; Formyl peptide receptor-related; G protein-coupled receptor, rhodopsin-like; GPCR, rhodopsin-like, 7TM